Kinetic measurements of one enzymatic reaction (part 1 of 2)
Bos taurus: argininosuccinate synthase (EC 6.3.4.5).
  - L-Aspartate + ATP + L-Citrulline => AMP + N(omega)-(L-Arginino)succinate + Diphosphate; rate law Michaelis-Menten; pH 8.3, 25 °C; Km(L-Aspartate) 0.000174 M, concentration(ATP) 0.001 M, concentration(L-Citrulline) 0.001 M
Bos taurus: argininosuccinate synthase (EC 6.3.4.5), ASS1 (P14568). Source: Nitro analogs of substrates for argininosuccinate Synthetase and argininosuccinate lyase (PMID 6547814).
  - L-Citrulline + ATP + L-Aspartate => N(omega)-(L-Arginino)succinate + AMP + Diphosphate; tissue liver; rate law Michaelis-Menten; pH 7.1, 25 °C; Km(L-Aspartate) 7.3e-05 M, concentration(L-Citrulline) 0.001 M, concentration(ATP) 0.001 M
Bos taurus: argininosuccinate synthase (EC 6.3.4.5), ASS1 (P14568). Source: Biosynthesis of urea. Molecular and regulatory properties of crystalline argininosuccinate synthetase (PMID 885853).
  - L-Citrulline + ATP + L-Aspartate => N(omega)-(L-Arginino)succinate + AMP + Diphosphate; tissue liver; rate law Hill Cooperativity; pH 7.5, 25 °C; concentration(ATP) 0.0001 to 0.0004 M, S_half(ATP) 7.5e-05 M, Vmax 1.028e-10 mol/s, Hill coefficient(ATP) 0.64, concentration(L-Citrulline) 0.005 M, concentration(L-Aspartate) 0.00025 M
  - L-Citrulline + ATP + L-Aspartate => N(omega)-(L-Arginino)succinate + AMP + Diphosphate; tissue liver; rate law Hill Cooperativity; pH 7.5, 25 °C; Vmax 1.472e-10 mol/s, concentration(L-Citrulline) 0.005 M, Hill coefficient(ATP) 0.67, concentration(ATP) 0.0001 to 0.0004 M, S_half(ATP) 9.6e-05 M, concentration(L-Aspartate) 0.0005 M
  - L-Aspartate + ATP + L-Citrulline => Diphosphate + AMP + N(omega)-(L-Arginino)succinate; tissue liver; rate law Hill Cooperativity; pH 7.5, 25 °C; concentration(ATP) 0.0001 to 0.0004 M, Vmax 1.861e-10 mol/s, concentration(L-Citrulline) 0.005 M, S_half(ATP) 0.0001 M, Hill coefficient(ATP) 0.67, concentration(L-Aspartate) 0.001 M
  - L-Citrulline + L-Aspartate + ATP => Diphosphate + N(omega)-(L-Arginino)succinate + AMP; tissue liver; rate law Hill Cooperativity; pH 7.5, 25 °C; concentration(ATP) 0.0001 to 0.0004 M, Vmax 2.083e-10 mol/s, S_half(ATP) 0.00012 M, concentration(L-Aspartate) 0.005 M, concentration(L-Citrulline) 0.005 M, Hill coefficient(ATP) 0.68
  - ATP + L-Citrulline + L-Aspartate => N(omega)-(L-Arginino)succinate + Diphosphate + AMP; tissue liver; rate law Hill Cooperativity; pH 7.5, 25 °C; Hill coefficient(ATP) 0.64, concentration(L-Citrulline) 0.005 M, concentration(L-Aspartate) 0.00025 M, Vmax 1.472e-10 mol/s, S_half(ATP) 0.00022 M, concentration(ATP) 0.0004 to 0.005 M
  - L-Citrulline + L-Aspartate + ATP => Diphosphate + AMP + N(omega)-(L-Arginino)succinate; tissue liver; rate law Hill Cooperativity; pH 7.5, 25 °C; concentration(L-Aspartate) 0.0005 M, concentration(L-Citrulline) 0.005 M, S_half(ATP) 0.0002 M, Hill coefficient(ATP) 0.67, concentration(ATP) 0.0004 to 0.005 M, Vmax 1.889e-10 mol/s
  - L-Aspartate + ATP + L-Citrulline => N(omega)-(L-Arginino)succinate + AMP + Diphosphate; tissue liver; rate law Hill Cooperativity; pH 7.5, 25 °C; Hill coefficient(ATP) 0.67, S_half(ATP) 0.00021 M, concentration(L-Aspartate) 0.001 M, Vmax 2.194e-10 mol/s, concentration(ATP) 0.0004 to 0.005 M, concentration(L-Citrulline) 0.005 M
  - L-Citrulline + L-Aspartate + ATP => AMP + Diphosphate + N(omega)-(L-Arginino)succinate; tissue liver; rate law Hill Cooperativity; pH 7.5, 25 °C; Vmax 2.639e-10 mol/s, Hill coefficient(ATP) 0.68, S_half(ATP) 0.00026 M, concentration(ATP) 0.0004 to 0.005 M, concentration(L-Citrulline) 0.005 M, concentration(L-Aspartate) 0.005 M
  - ATP + L-Citrulline + L-Aspartate => AMP + Diphosphate + N(omega)-(L-Arginino)succinate; tissue liver; rate law Hill Cooperativity; pH 7.5, 25 °C; concentration(ATP) 0.0001 to 0.0004 M, Hill coefficient(ATP) 0.65, concentration(L-Citrulline) 0.0005 M, Vmax 3.056e-11 mol/s, S_half(ATP) 5.6e-05 M, concentration(L-Aspartate) 0.00025 M
  - ATP + L-Aspartate + L-Citrulline => N(omega)-(L-Arginino)succinate + AMP + Diphosphate; tissue liver; rate law Hill Cooperativity; pH 7.5, 25 °C; S_half(ATP) 8.9e-05 M, concentration(L-Aspartate) 0.0005 M, Hill coefficient(ATP) 0.63, Vmax 5.556e-11 mol/s, concentration(L-Citrulline) 0.0005 M, concentration(ATP) 0.0001 to 0.0004 M
  - ATP + L-Citrulline + L-Aspartate => AMP + Diphosphate + N(omega)-(L-Arginino)succinate; tissue liver; rate law Hill Cooperativity; pH 7.5, 25 °C; concentration(ATP) 0.0001 to 0.0004 M, concentration(L-Aspartate) 0.001 M, concentration(L-Citrulline) 0.0005 M, S_half(ATP) 8.7e-05 M, Hill coefficient(ATP) 0.6, Vmax 7.5e-11 mol/s
  - ATP + L-Aspartate + L-Citrulline => AMP + Diphosphate + N(omega)-(L-Arginino)succinate; tissue liver; rate law Hill Cooperativity; pH 7.5, 25 °C; concentration(L-Citrulline) 0.0005 M, S_half(ATP) 9.2e-05 M, Hill coefficient(ATP) 0.6, concentration(ATP) 0.0001 to 0.0004 M, concentration(L-Aspartate) 0.005 M, Vmax 1.278e-10 mol/s
  - L-Aspartate + L-Citrulline + ATP => N(omega)-(L-Arginino)succinate + Diphosphate + AMP; tissue liver; rate law Hill Cooperativity; pH 7.5, 25 °C; S_half(ATP) 0.00011 M, Hill coefficient(ATP) 0.65, concentration(L-Aspartate) 0.00025 M, concentration(L-Citrulline) 0.0005 M, concentration(ATP) 0.0004 to 0.005 M, Vmax 4.167e-11 mol/s
  - L-Aspartate + ATP + L-Citrulline => AMP + Diphosphate + N(omega)-(L-Arginino)succinate; tissue liver; rate law Hill Cooperativity; pH 7.5, 25 °C; S_half(ATP) 0.00025 M, concentration(L-Citrulline) 0.0005 M, concentration(L-Aspartate) 0.0005 M, Hill coefficient(ATP) 0.63, Vmax 6.667e-11 mol/s, concentration(ATP) 0.0004 to 0.005 M
  - L-Aspartate + L-Citrulline + ATP => AMP + N(omega)-(L-Arginino)succinate + Diphosphate; tissue liver; rate law Hill Cooperativity; pH 7.5, 25 °C; Vmax 1.111e-10 mol/s, concentration(L-Citrulline) 0.0005 M, S_half(ATP) 0.00035 M, concentration(L-Aspartate) 0.001 M, Hill coefficient(ATP) 0.6, concentration(ATP) 0.0004 to 0.005 M
  - L-Citrulline + ATP + L-Aspartate => AMP + N(omega)-(L-Arginino)succinate + Diphosphate; tissue liver; rate law Hill Cooperativity; pH 7.5, 25 °C; S_half(ATP) 0.00042 M, Vmax 2.083e-10 mol/s, Hill coefficient(ATP) 0.6, concentration(L-Aspartate) 0.005 M, concentration(ATP) 0.0004 to 0.005 M, concentration(L-Citrulline) 0.0005 M
  - ATP + L-Aspartate + L-Citrulline => N(omega)-(L-Arginino)succinate + Diphosphate + AMP; tissue liver; inhibited by ADP; rate law Competitive inhibition; pH 7.5, 25 °C; concentration(L-Citrulline) 0.005 M, concentration(L-Aspartate) 0.005 M, Ki(ADP) 0.0003 M, concentration(ATP) 0.0005 to 0.004 M, concentration(ADP) 0.0005 to 0.002 M, Km(ATP) 0.0002 M
  - L-Citrulline + ATP + L-Aspartate => N(omega)-(L-Arginino)succinate + AMP + Diphosphate; tissue liver; inhibited by ADP; rate law Competitive inhibition; pH 7.5, 25 °C; concentration(ADP) 0.0005 to 0.002 M, Km(ATP) 0.0002 M, Ki(ADP) 0.0005 M, concentration(L-Aspartate) 0.0005 M, concentration(ATP) 0.0005 to 0.004 M, concentration(L-Citrulline) 0.0005 M
  - L-Aspartate + ATP + L-Citrulline => AMP + N(omega)-(L-Arginino)succinate + Diphosphate; tissue liver; inhibited by ADP; rate law Competitive inhibition; pH 7.5, 25 °C; concentration(L-Aspartate) 0.0005 M, concentration(ADP) 0.0005 to 0.002 M, Km(ATP) 7e-05 M, concentration(L-Citrulline) 0.0005 M, concentration(ATP) 0.0001 to 0.0005 M, Ki(ADP) 0.001 M
  - L-Citrulline + L-Aspartate + ATP => AMP + N(omega)-(L-Arginino)succinate + Diphosphate; tissue liver; inhibited by ADP; rate law Competitive inhibition; pH 7.5, 25 °C; concentration(L-Aspartate) 0.005 M, Km(ATP) 0.0001 M, concentration(ATP) 0.0001 to 0.0005 M, concentration(L-Citrulline) 0.005 M, Ki(ADP) 0.0006 M, concentration(ADP) 0.0005 to 0.002 M
  - ATP + L-Aspartate + L-Citrulline => N(omega)-(L-Arginino)succinate + Diphosphate + AMP; tissue liver; rate law Hill Cooperativity; pH 7.5, 25 °C; S_half(ATP) 8e-05 M, concentration(L-Citrulline) 0.00025 M, Hill coefficient(ATP) 0.65, concentration(ATP) 0.0001 to 0.0004 M, concentration(L-Aspartate) 0.005 M
  - L-Aspartate + L-Citrulline + ATP => N(omega)-(L-Arginino)succinate + Diphosphate + AMP; tissue liver; rate law Hill Cooperativity; pH 7.5, 25 °C; concentration(ATP) 0.0001 to 0.0004 M, concentration(L-Aspartate) 0.005 M, Hill coefficient(ATP) 0.73, concentration(L-Citrulline) 0.0005 M, S_half(ATP) 0.00011 M
  - L-Aspartate + L-Citrulline + ATP => N(omega)-(L-Arginino)succinate + Diphosphate + AMP; tissue liver; rate law Hill Cooperativity; pH 7.5, 25 °C; concentration(ATP) 0.0001 to 0.0004 M, S_half(ATP) 0.00011 M, concentration(L-Citrulline) 0.001 M, concentration(L-Aspartate) 0.005 M, Hill coefficient(ATP) 0.72
  - L-Aspartate + ATP + L-Citrulline => AMP + N(omega)-(L-Arginino)succinate + Diphosphate; tissue liver; rate law Hill Cooperativity; pH 7.5, 25 °C; S_half(ATP) 0.0001 M, concentration(L-Aspartate) 0.005 M, concentration(ATP) 0.0001 to 0.0004 M, Hill coefficient(ATP) 0.63, concentration(L-Citrulline) 0.005 M
  - L-Citrulline + ATP + L-Aspartate => AMP + Diphosphate + N(omega)-(L-Arginino)succinate; tissue liver; rate law Hill Cooperativity; pH 7.5, 25 °C; concentration(L-Citrulline) 0.00025 M, concentration(ATP) 0.0004 to 0.005 M, Hill coefficient(ATP) 0.65, concentration(L-Aspartate) 0.005 M, S_half(ATP) 0.00018 M
  - ATP + L-Citrulline + L-Aspartate => AMP + Diphosphate + N(omega)-(L-Arginino)succinate; tissue liver; rate law Hill Cooperativity; pH 7.5, 25 °C; concentration(L-Citrulline) 0.0005 M, concentration(ATP) 0.0004 to 0.005 M, Hill coefficient(ATP) 0.73, concentration(L-Aspartate) 0.005 M, S_half(ATP) 0.00022 M
  - L-Aspartate + L-Citrulline + ATP => Diphosphate + AMP + N(omega)-(L-Arginino)succinate; tissue liver; rate law Hill Cooperativity; pH 7.5, 25 °C; Hill coefficient(ATP) 0.72, concentration(L-Citrulline) 0.001 M, concentration(L-Aspartate) 0.005 M, S_half(ATP) 0.00024 M, concentration(ATP) 0.0004 to 0.005 M
  - L-Aspartate + L-Citrulline + ATP => N(omega)-(L-Arginino)succinate + Diphosphate + AMP; tissue liver; rate law Hill Cooperativity; pH 7.5, 25 °C; concentration(L-Aspartate) 0.005 M, concentration(ATP) 0.0004 to 0.005 M, concentration(L-Citrulline) 0.005 M, Hill coefficient(ATP) 0.63, S_half(ATP) 0.00027 M
  - L-Citrulline + ATP + L-Aspartate => N(omega)-(L-Arginino)succinate + AMP + Diphosphate; tissue liver; rate law Hill Cooperativity; pH 7.5, 25 °C; concentration(L-Aspartate) 0.0005 M, concentration(L-Citrulline) 0.00025 M, S_half(ATP) 0.00019 M, Hill coefficient(ATP) 0.65, concentration(ATP) 0.0004 to 0.005 M
  - L-Aspartate + ATP + L-Citrulline => AMP + N(omega)-(L-Arginino)succinate + Diphosphate; tissue liver; rate law Hill Cooperativity; pH 7.5, 25 °C; concentration(ATP) 0.0004 to 0.005 M, Hill coefficient(ATP) 0.59, concentration(L-Citrulline) 0.0005 M, concentration(L-Aspartate) 0.0005 M, S_half(ATP) 0.00017 M
  - ATP + L-Citrulline + L-Aspartate => Diphosphate + N(omega)-(L-Arginino)succinate + AMP; tissue liver; rate law Hill Cooperativity; pH 7.5, 25 °C; concentration(L-Aspartate) 0.0005 M, concentration(L-Citrulline) 0.001 M, S_half(ATP) 0.00018 M, Hill coefficient(ATP) 0.59, concentration(ATP) 0.0004 to 0.005 M
  - ATP + L-Citrulline + L-Aspartate => Diphosphate + AMP + N(omega)-(L-Arginino)succinate; tissue liver; rate law Hill Cooperativity; pH 7.5, 25 °C; Hill coefficient(ATP) 0.67, S_half(ATP) 0.00017 M, concentration(L-Aspartate) 0.0005 M, concentration(L-Citrulline) 0.005 M, concentration(ATP) 0.0004 to 0.005 M
  - L-Citrulline + L-Aspartate + ATP => Diphosphate + AMP + N(omega)-(L-Arginino)succinate; tissue liver; rate law Hill Cooperativity; pH 7.5, 25 °C; Hill coefficient(ATP) 0.67, concentration(ATP) 0.0001 to 0.0004 M, concentration(L-Aspartate) 0.0005 M, concentration(L-Citrulline) 0.005 M, S_half(ATP) 9e-05 M
  - L-Citrulline + ATP + L-Aspartate => N(omega)-(L-Arginino)succinate + Diphosphate + AMP; tissue liver; rate law Hill Cooperativity; pH 7.5, 25 °C; concentration(L-Aspartate) 0.0005 M, concentration(ATP) 0.0001 to 0.0004 M, concentration(L-Citrulline) 0.001 M, S_half(ATP) 7e-05 M, Hill coefficient(ATP) 0.59
  - ATP + L-Citrulline + L-Aspartate => AMP + Diphosphate + N(omega)-(L-Arginino)succinate; tissue liver; rate law Hill Cooperativity; pH 7.5, 25 °C; concentration(ATP) 0.0001 to 0.0004 M, Hill coefficient(ATP) 0.59, S_half(ATP) 7e-05 M, concentration(L-Aspartate) 0.0005 M, concentration(L-Citrulline) 0.0005 M
  - ATP + L-Aspartate + L-Citrulline => AMP + N(omega)-(L-Arginino)succinate + Diphosphate; tissue liver; rate law Hill Cooperativity; pH 7.5, 25 °C; S_half(ATP) 7e-05 M, Hill coefficient(ATP) 0.65, concentration(ATP) 0.0001 to 0.0004 M, concentration(L-Aspartate) 0.0005 M, concentration(L-Citrulline) 0.00025 M
  - L-Citrulline + L-Aspartate + ATP => AMP + N(omega)-(L-Arginino)succinate + Diphosphate; tissue liver; concentration(L-Aspartate) 0.005 M, S_half(L-Citrulline) 0.00018 M, concentration(ATP) 0.0001 M
  - ATP + L-Aspartate + L-Citrulline => AMP + N(omega)-(L-Arginino)succinate + Diphosphate; tissue liver; concentration(ATP) 0.00025 M, concentration(L-Aspartate) 0.005 M, S_half(L-Citrulline) 0.00019 M
  - ATP + L-Aspartate + L-Citrulline => N(omega)-(L-Arginino)succinate + AMP + Diphosphate; tissue liver; S_half(L-Citrulline) 0.0002 M, concentration(L-Aspartate) 0.005 M, concentration(ATP) 0.0005 M
  - ATP + L-Citrulline + L-Aspartate => N(omega)-(L-Arginino)succinate + Diphosphate + AMP; tissue liver; S_half(L-Citrulline) 0.00019 M, concentration(L-Aspartate) 0.005 M, concentration(ATP) 0.001 M
  - L-Aspartate + L-Citrulline + ATP => AMP + Diphosphate + N(omega)-(L-Arginino)succinate; tissue liver; concentration(ATP) 0.002 M, S_half(L-Citrulline) 0.0002 M, concentration(L-Aspartate) 0.005 M
  - L-Aspartate + L-Citrulline + ATP => AMP + N(omega)-(L-Arginino)succinate + Diphosphate; tissue liver; rate law Hill Cooperativity; pH 7.5, 25 °C; concentration(L-Citrulline) 0.0004 to 0.005 M, concentration(L-Aspartate) 0.0005 M, Hill coefficient(L-Citrulline) 0.67, concentration(ATP) 0.0001 M, S_half(L-Citrulline) 0.00104 M
  - ATP + L-Citrulline + L-Aspartate => Diphosphate + N(omega)-(L-Arginino)succinate + AMP; tissue liver; rate law Hill Cooperativity; pH 7.5, 25 °C; concentration(L-Citrulline) 0.0004 to 0.005 M, concentration(L-Aspartate) 0.0005 M, S_half(L-Citrulline) 0.00111 M, concentration(ATP) 0.00025 M, Hill coefficient(L-Citrulline) 0.69
  - L-Aspartate + L-Citrulline + ATP => N(omega)-(L-Arginino)succinate + Diphosphate + AMP; tissue liver; rate law Hill Cooperativity; pH 7.5, 25 °C; S_half(L-Citrulline) 0.00131 M, concentration(ATP) 0.0005 M, Hill coefficient(L-Citrulline) 0.69, concentration(L-Citrulline) 0.0004 to 0.005 M, concentration(L-Aspartate) 0.0005 M
  - L-Aspartate + ATP + L-Citrulline => Diphosphate + N(omega)-(L-Arginino)succinate + AMP; tissue liver; rate law Hill Cooperativity; pH 7.5, 25 °C; concentration(L-Aspartate) 0.0005 M, Hill coefficient(L-Citrulline) 0.65, concentration(ATP) 0.002 M, concentration(L-Citrulline) 0.0004 to 0.005 M, S_half(L-Citrulline) 0.0015 M
  - ATP + L-Aspartate + L-Citrulline => Diphosphate + AMP + N(omega)-(L-Arginino)succinate; tissue liver; rate law Hill Cooperativity; pH 7.5, 25 °C; concentration(L-Aspartate) 0.0005 M, Hill coefficient(L-Citrulline) 0.67, concentration(L-Citrulline) 0.0001 to 0.0004 M, concentration(ATP) 0.0001 M, S_half(L-Citrulline) 0.00023 M
  - L-Aspartate + L-Citrulline + ATP => N(omega)-(L-Arginino)succinate + AMP + Diphosphate; tissue liver; rate law Hill Cooperativity; pH 7.5, 25 °C; concentration(L-Citrulline) 0.0001 to 0.0004 M, concentration(ATP) 0.00025 M, concentration(L-Aspartate) 0.0005 M, S_half(L-Citrulline) 0.00021 M, Hill coefficient(L-Citrulline) 0.69
  - L-Citrulline + ATP + L-Aspartate => Diphosphate + AMP + N(omega)-(L-Arginino)succinate; tissue liver; rate law Hill Cooperativity; pH 7.5, 25 °C; concentration(L-Citrulline) 0.0001 to 0.0004 M, concentration(L-Aspartate) 0.0005 M, S_half(L-Citrulline) 0.00027 M, Hill coefficient(L-Citrulline) 0.69, concentration(ATP) 0.0005 M
  - L-Citrulline + L-Aspartate + ATP => AMP + Diphosphate + N(omega)-(L-Arginino)succinate; tissue liver; rate law Hill Cooperativity; pH 7.5, 25 °C; concentration(ATP) 0.002 M, S_half(L-Citrulline) 0.0003 M, concentration(L-Citrulline) 0.0001 to 0.0004 M, Hill coefficient(L-Citrulline) 0.65, concentration(L-Aspartate) 0.0005 M
  - L-Citrulline + L-Aspartate + ATP => N(omega)-(L-Arginino)succinate + AMP + Diphosphate; tissue liver; rate law Hill Cooperativity; pH 7.5, 25 °C; S_half(L-Citrulline) 0.00201 M, concentration(L-Aspartate) 0.00025 M, concentration(ATP) 0.002 M, Hill coefficient(L-Citrulline) 0.52, concentration(L-Citrulline) 0.0004 to 0.005 M
  - L-Citrulline + L-Aspartate + ATP => AMP + N(omega)-(L-Arginino)succinate + Diphosphate; tissue liver; rate law Hill Cooperativity; pH 7.5, 25 °C; concentration(L-Aspartate) 0.0005 M, S_half(L-Citrulline) 0.00133 M, Hill coefficient(L-Citrulline) 0.63, concentration(L-Citrulline) 0.0004 to 0.005 M, concentration(ATP) 0.002 M
  - ATP + L-Aspartate + L-Citrulline => AMP + Diphosphate + N(omega)-(L-Arginino)succinate; tissue liver; rate law Hill Cooperativity; pH 7.5, 25 °C; concentration(ATP) 0.002 M, Hill coefficient(L-Citrulline) 0.75, concentration(L-Aspartate) 0.001 M, concentration(L-Citrulline) 0.0004 to 0.005 M, S_half(L-Citrulline) 0.00074 M
  - ATP + L-Aspartate + L-Citrulline => Diphosphate + AMP + N(omega)-(L-Arginino)succinate; tissue liver; rate law Hill Cooperativity; pH 7.5, 25 °C; concentration(L-Citrulline) 0.0004 to 0.005 M, concentration(L-Aspartate) 0.005 M, Hill coefficient(L-Citrulline) 1, concentration(ATP) 0.002 M, S_half(L-Citrulline) 0.00022 M
  - ATP + L-Citrulline + L-Aspartate => Diphosphate + N(omega)-(L-Arginino)succinate + AMP; tissue liver; rate law Hill Cooperativity; pH 7.5, 25 °C; concentration(L-Citrulline) 0.0001 to 0.0004 M, Hill coefficient(L-Citrulline) 0.52, S_half(L-Citrulline) 0.00025 M, concentration(ATP) 0.002 M, concentration(L-Aspartate) 0.00025 M
  - ATP + L-Citrulline + L-Aspartate => Diphosphate + AMP + N(omega)-(L-Arginino)succinate; tissue liver; rate law Hill Cooperativity; pH 7.5, 25 °C; S_half(L-Citrulline) 0.00026 M, concentration(ATP) 0.002 M, concentration(L-Aspartate) 0.0005 M, Hill coefficient(L-Citrulline) 0.63, concentration(L-Citrulline) 0.0001 to 0.0004 M
  - L-Citrulline + ATP + L-Aspartate => N(omega)-(L-Arginino)succinate + AMP + Diphosphate; tissue liver; rate law Hill Cooperativity; pH 7.5, 25 °C; concentration(ATP) 0.002 M, S_half(L-Citrulline) 0.0003 M, concentration(L-Aspartate) 0.001 M, concentration(L-Citrulline) 0.0001 to 0.0004 M, Hill coefficient(L-Citrulline) 0.75
  - L-Citrulline + L-Aspartate + ATP => Diphosphate + N(omega)-(L-Arginino)succinate + AMP; tissue liver; rate law Hill Cooperativity; pH 7.5, 25 °C; S_half(L-Citrulline) 0.00022 M, concentration(L-Citrulline) 0.0001 to 0.0004 M, concentration(ATP) 0.002 M, Hill coefficient(L-Citrulline) 1, concentration(L-Aspartate) 0.005 M
  - L-Citrulline + ATP + L-Aspartate => Diphosphate + N(omega)-(L-Arginino)succinate + AMP; tissue liver; rate law Hill Cooperativity; pH 7.5, 25 °C; concentration(L-Aspartate) 0.00025 M, Hill coefficient(L-Citrulline) 0.53, S_half(L-Citrulline) 0.0015 M, concentration(ATP) 0.0002 M, concentration(L-Citrulline) 0.0004 to 0.005 M
  - L-Aspartate + L-Citrulline + ATP => Diphosphate + AMP + N(omega)-(L-Arginino)succinate; tissue liver; rate law Hill Cooperativity; pH 7.5, 25 °C; concentration(L-Aspartate) 0.0005 M, concentration(ATP) 0.0002 M, S_half(L-Citrulline) 0.00102 M, concentration(L-Citrulline) 0.0004 to 0.005 M, Hill coefficient(L-Citrulline) 0.64
  - L-Citrulline + ATP + L-Aspartate => N(omega)-(L-Arginino)succinate + AMP + Diphosphate; tissue liver; rate law Hill Cooperativity; pH 7.5, 25 °C; Hill coefficient(L-Citrulline) 0.79, S_half(L-Citrulline) 0.00061 M, concentration(L-Aspartate) 0.001 M, concentration(ATP) 0.0002 M, concentration(L-Citrulline) 0.0004 to 0.005 M
Bos taurus: argininosuccinate synthase (EC 6.3.4.5), ASS1 (P14568). Source: Biosynthesis of urea. Molecular and regulatory properties of crystalline argininosuccinate synthetase (PMID 885853).
  - ATP + L-Aspartate + L-Citrulline => N(omega)-(L-Arginino)succinate + Diphosphate + AMP; tissue liver; rate law Hill Cooperativity; pH 7.5, 25 °C; Hill coefficient(L-Citrulline) 0.99, concentration(L-Citrulline) 0.0004 to 0.005 M, concentration(L-Aspartate) 0.005 M, concentration(ATP) 0.0002 M, S_half(L-Citrulline) 0.00017 M
  - L-Aspartate + ATP + L-Citrulline => AMP + N(omega)-(L-Arginino)succinate + Diphosphate; tissue liver; rate law Hill Cooperativity; pH 7.5, 25 °C; Hill coefficient(L-Citrulline) 0.53, S_half(L-Citrulline) 0.00029 M, concentration(L-Aspartate) 0.00025 M, concentration(L-Citrulline) 0.0001 to 0.0004 M, concentration(ATP) 0.0002 M
  - ATP + L-Citrulline + L-Aspartate => N(omega)-(L-Arginino)succinate + Diphosphate + AMP; tissue liver; rate law Hill Cooperativity; pH 7.5, 25 °C; concentration(L-Aspartate) 0.0005 M, Hill coefficient(L-Citrulline) 0.64, S_half(L-Citrulline) 0.00031 M, concentration(L-Citrulline) 0.0001 to 0.0004 M, concentration(ATP) 0.0002 M
  - L-Aspartate + L-Citrulline + ATP => Diphosphate + N(omega)-(L-Arginino)succinate + AMP; tissue liver; rate law Hill Cooperativity; pH 7.5, 25 °C; Hill coefficient(L-Citrulline) 0.79, S_half(L-Citrulline) 0.00025 M, concentration(L-Citrulline) 0.0001 to 0.0004 M, concentration(L-Aspartate) 0.001 M, concentration(ATP) 0.0002 M
  - L-Citrulline + ATP + L-Aspartate => Diphosphate + N(omega)-(L-Arginino)succinate + AMP; tissue liver; rate law Hill Cooperativity; pH 7.5, 25 °C; concentration(L-Citrulline) 0.0001 to 0.0004 M, S_half(L-Citrulline) 0.00017 M, concentration(L-Aspartate) 0.005 M, concentration(ATP) 0.0002 M, Hill coefficient(L-Citrulline) 0.99
  - ATP + L-Aspartate + L-Citrulline => AMP + N(omega)-(L-Arginino)succinate + Diphosphate; tissue liver; S_half(L-Aspartate) 0.00015 M, concentration(ATP) 0.0001 M, concentration(L-Citrulline) 0.005 M
  - ATP + L-Citrulline + L-Aspartate => AMP + Diphosphate + N(omega)-(L-Arginino)succinate; tissue liver; concentration(L-Citrulline) 0.005 M, S_half(L-Aspartate) 0.00015 M, concentration(ATP) 0.00025 M
  - L-Citrulline + L-Aspartate + ATP => AMP + N(omega)-(L-Arginino)succinate + Diphosphate; tissue liver; concentration(ATP) 0.0005 M, S_half(L-Aspartate) 0.00015 M, concentration(L-Citrulline) 0.005 M
  - L-Citrulline + ATP + L-Aspartate => Diphosphate + N(omega)-(L-Arginino)succinate + AMP; tissue liver; concentration(ATP) 0.001 M, concentration(L-Citrulline) 0.005 M, S_half(L-Aspartate) 0.00016 M
  - L-Citrulline + ATP + L-Aspartate => N(omega)-(L-Arginino)succinate + Diphosphate + AMP; tissue liver; concentration(ATP) 0.002 M, S_half(L-Aspartate) 0.00017 M, concentration(L-Citrulline) 0.005 M
  - L-Citrulline + ATP + L-Aspartate => N(omega)-(L-Arginino)succinate + AMP + Diphosphate; tissue liver; rate law Hill Cooperativity; pH 7.5, 25 °C; Hill coefficient(L-Aspartate) 0.75, S_half(L-Aspartate) 0.00112 M, concentration(L-Aspartate) 0.0004 to 0.005 M, concentration(ATP) 0.0001 M, concentration(L-Citrulline) 0.0005 M
  - L-Citrulline + L-Aspartate + ATP => Diphosphate + AMP + N(omega)-(L-Arginino)succinate; tissue liver; rate law Hill Cooperativity; pH 7.5, 25 °C; concentration(ATP) 0.00025 M, Hill coefficient(L-Aspartate) 0.69, S_half(L-Aspartate) 0.00101 M, concentration(L-Citrulline) 0.0005 M, concentration(L-Aspartate) 0.0004 to 0.005 M
  - L-Aspartate + L-Citrulline + ATP => N(omega)-(L-Arginino)succinate + Diphosphate + AMP; tissue liver; rate law Hill Cooperativity; pH 7.5, 25 °C; concentration(ATP) 0.001 M, Hill coefficient(L-Aspartate) 0.69, concentration(L-Citrulline) 0.0005 M, S_half(L-Aspartate) 0.00093 M, concentration(L-Aspartate) 0.0004 to 0.005 M
  - ATP + L-Citrulline + L-Aspartate => N(omega)-(L-Arginino)succinate + Diphosphate + AMP; tissue liver; rate law Hill Cooperativity; pH 7.5, 25 °C; concentration(L-Aspartate) 0.0004 to 0.005 M, concentration(ATP) 0.002 M, Hill coefficient(L-Aspartate) 0.73, S_half(L-Aspartate) 0.00101 M, concentration(L-Citrulline) 0.0005 M
  - ATP + L-Aspartate + L-Citrulline => Diphosphate + AMP + N(omega)-(L-Arginino)succinate; tissue liver; rate law Hill Cooperativity; pH 7.5, 25 °C; concentration(L-Aspartate) 0.0001 to 0.0004 M, concentration(L-Citrulline) 0.0005 M, concentration(ATP) 0.0001 M, S_half(L-Aspartate) 0.00025 M, Hill coefficient(L-Aspartate) 0.75
  - ATP + L-Citrulline + L-Aspartate => N(omega)-(L-Arginino)succinate + AMP + Diphosphate; tissue liver; rate law Hill Cooperativity; pH 7.5, 25 °C; concentration(L-Aspartate) 0.0001 to 0.0004 M, concentration(ATP) 0.00025 M, S_half(L-Aspartate) 0.00033 M, concentration(L-Citrulline) 0.0005 M, Hill coefficient(L-Aspartate) 0.69
  - L-Citrulline + ATP + L-Aspartate => AMP + N(omega)-(L-Arginino)succinate + Diphosphate; tissue liver; rate law Hill Cooperativity; pH 7.5, 25 °C; S_half(L-Aspartate) 0.00028 M, concentration(L-Aspartate) 0.0001 to 0.0004 M, Hill coefficient(L-Aspartate) 0.69, concentration(ATP) 0.001 M, concentration(L-Citrulline) 0.0005 M
  - L-Citrulline + L-Aspartate + ATP => N(omega)-(L-Arginino)succinate + Diphosphate + AMP; tissue liver; rate law Hill Cooperativity; pH 7.5, 25 °C; S_half(L-Aspartate) 0.00027 M, concentration(L-Citrulline) 0.0005 M, Hill coefficient(L-Aspartate) 0.73, concentration(L-Aspartate) 0.0001 to 0.0004 M, concentration(ATP) 0.002 M
  - L-Citrulline + ATP + L-Aspartate => N(omega)-(L-Arginino)succinate + AMP + Diphosphate; tissue liver; rate law Hill Cooperativity; pH 7.5, 25 °C; concentration(L-Citrulline) 0.00025 M, Hill coefficient(L-Aspartate) 0.51, S_half(L-Aspartate) 0.0003 M, concentration(ATP) 0.002 M, concentration(L-Aspartate) 0.0001 to 0.0004 M
  - L-Aspartate + L-Citrulline + ATP => Diphosphate + N(omega)-(L-Arginino)succinate + AMP; tissue liver; rate law Hill Cooperativity; pH 7.5, 25 °C; S_half(L-Aspartate) 0.00034 M, concentration(ATP) 0.002 M, Hill coefficient(L-Aspartate) 0.64, concentration(L-Aspartate) 0.0001 to 0.0004 M, concentration(L-Citrulline) 0.0005 M
  - ATP + L-Citrulline + L-Aspartate => Diphosphate + AMP + N(omega)-(L-Arginino)succinate; tissue liver; rate law Hill Cooperativity; pH 7.5, 25 °C; Hill coefficient(L-Aspartate) 0.73, concentration(L-Aspartate) 0.0001 to 0.0004 M, concentration(L-Citrulline) 0.001 M, concentration(ATP) 0.002 M, S_half(L-Aspartate) 0.0004 M
  - L-Aspartate + L-Citrulline + ATP => AMP + N(omega)-(L-Arginino)succinate + Diphosphate; tissue liver; rate law Hill Cooperativity; pH 7.5, 25 °C; concentration(L-Citrulline) 0.005 M, concentration(L-Aspartate) 0.0001 to 0.0004 M, concentration(ATP) 0.002 M, S_half(L-Aspartate) 0.0002 M, Hill coefficient(L-Aspartate) 1
  - ATP + L-Aspartate + L-Citrulline => N(omega)-(L-Arginino)succinate + AMP + Diphosphate; tissue liver; rate law Hill Cooperativity; pH 7.5, 25 °C; concentration(L-Citrulline) 0.00025 M, S_half(L-Aspartate) 0.00172 M, Hill coefficient(L-Aspartate) 0.51, concentration(L-Aspartate) 0.0004 to 0.005 M, concentration(ATP) 0.002 M
  - L-Aspartate + L-Citrulline + ATP => N(omega)-(L-Arginino)succinate + Diphosphate + AMP; tissue liver; rate law Hill Cooperativity; pH 7.5, 25 °C; concentration(ATP) 0.002 M, concentration(L-Citrulline) 0.0005 M, S_half(L-Aspartate) 0.0013 M, concentration(L-Aspartate) 0.0004 to 0.005 M, Hill coefficient(L-Aspartate) 0.64
  - ATP + L-Aspartate + L-Citrulline => AMP + N(omega)-(L-Arginino)succinate + Diphosphate; tissue liver; rate law Hill Cooperativity; pH 7.5, 25 °C; S_half(L-Aspartate) 0.00084 M, concentration(ATP) 0.002 M, Hill coefficient(L-Aspartate) 0.73, concentration(L-Aspartate) 0.0004 to 0.005 M, concentration(L-Citrulline) 0.001 M
  - L-Citrulline + ATP + L-Aspartate => AMP + Diphosphate + N(omega)-(L-Arginino)succinate; tissue liver; rate law Hill Cooperativity; pH 7.5, 25 °C; concentration(ATP) 0.002 M, concentration(L-Aspartate) 0.0004 to 0.005 M, concentration(L-Citrulline) 0.005 M, Hill coefficient(L-Aspartate) 1, S_half(L-Aspartate) 0.0002 M
  - L-Citrulline + L-Aspartate + ATP => Diphosphate + N(omega)-(L-Arginino)succinate + AMP; tissue liver; rate law Hill Cooperativity; pH 7.5, 25 °C; concentration(ATP) 0.0002 M, S_half(L-Aspartate) 0.00151 M, concentration(L-Citrulline) 0.00025 M, concentration(L-Aspartate) 0.0004 to 0.005 M, Hill coefficient(L-Aspartate) 0.54
  - ATP + L-Citrulline + L-Aspartate => AMP + N(omega)-(L-Arginino)succinate + Diphosphate; tissue liver; rate law Hill Cooperativity; pH 7.5, 25 °C; Hill coefficient(L-Aspartate) 0.68, concentration(L-Aspartate) 0.0004 to 0.005 M, concentration(ATP) 0.0002 M, S_half(L-Aspartate) 0.00095 M, concentration(L-Citrulline) 0.0005 M
  - L-Aspartate + L-Citrulline + ATP => Diphosphate + AMP + N(omega)-(L-Arginino)succinate; tissue liver; rate law Hill Cooperativity; pH 7.5, 25 °C; concentration(L-Citrulline) 0.001 M, concentration(L-Aspartate) 0.0004 to 0.005 M, concentration(ATP) 0.0002 M, Hill coefficient(L-Aspartate) 0.77, S_half(L-Aspartate) 0.00061 M
  - L-Citrulline + L-Aspartate + ATP => AMP + Diphosphate + N(omega)-(L-Arginino)succinate; tissue liver; rate law Hill Cooperativity; pH 7.5, 25 °C; concentration(L-Citrulline) 0.005 M, Hill coefficient(L-Aspartate) 1, concentration(ATP) 0.0002 M, concentration(L-Aspartate) 0.0004 to 0.005 M, S_half(L-Aspartate) 0.00015 M
  - ATP + L-Citrulline + L-Aspartate => AMP + N(omega)-(L-Arginino)succinate + Diphosphate; tissue liver; rate law Hill Cooperativity; pH 7.5, 25 °C; Hill coefficient(L-Aspartate) 0.54, concentration(L-Citrulline) 0.00025 M, concentration(L-Aspartate) 0.0001 to 0.0004 M, S_half(L-Aspartate) 0.00017 M, concentration(ATP) 0.0002 M
  - ATP + L-Citrulline + L-Aspartate => N(omega)-(L-Arginino)succinate + Diphosphate + AMP; tissue liver; rate law Hill Cooperativity; pH 7.5, 25 °C; concentration(ATP) 0.0002 M, Hill coefficient(L-Aspartate) 0.68, concentration(L-Citrulline) 0.0005 M, concentration(L-Aspartate) 0.0001 to 0.0004 M, S_half(L-Aspartate) 0.00028 M
  - L-Aspartate + ATP + L-Citrulline => Diphosphate + N(omega)-(L-Arginino)succinate + AMP; tissue liver; rate law Hill Cooperativity; pH 7.5, 25 °C; concentration(L-Aspartate) 0.0001 to 0.0004 M, S_half(L-Aspartate) 0.00024 M, concentration(L-Citrulline) 0.001 M, concentration(ATP) 0.0002 M, Hill coefficient(L-Aspartate) 0.77
  - L-Citrulline + ATP + L-Aspartate => AMP + Diphosphate + N(omega)-(L-Arginino)succinate; tissue liver; rate law Hill Cooperativity; pH 7.5, 25 °C; Hill coefficient(L-Aspartate) 1, concentration(L-Citrulline) 0.005 M, concentration(ATP) 0.0002 M, S_half(L-Aspartate) 0.00015 M, concentration(L-Aspartate) 0.0001 to 0.0004 M
  - L-Citrulline + L-Aspartate + ATP => Diphosphate + N(omega)-(L-Arginino)succinate + AMP; tissue liver; rate law Competitive product inhibition; pH 7.5, 25 °C; concentration(ATP) 0.0005 to 0.004 M, concentration(AMP) 0.0005 to 0.002 M, Km(ATP) 0.0002 M, concentration(L-Citrulline) 0.005 M, Ki(AMP) 0.0003 M, concentration(L-Aspartate) 0.005 M
  - L-Aspartate + L-Citrulline + ATP => Diphosphate + AMP + N(omega)-(L-Arginino)succinate; tissue liver; rate law Competitive product inhibition; pH 7.5, 25 °C; Ki(AMP) 0.0004 M, concentration(ATP) 0.0005 to 0.004 M, concentration(L-Aspartate) 0.0005 M, concentration(L-Citrulline) 0.0005 M, concentration(AMP) 0.0005 to 0.002 M, Km(ATP) 0.0002 M
  - L-Aspartate + ATP + L-Citrulline => AMP + Diphosphate + N(omega)-(L-Arginino)succinate; tissue liver; rate law Competitive product inhibition; pH 7.5, 25 °C; Km(ATP) 7e-05 M, concentration(L-Citrulline) 0.0005 M, Ki(AMP) 0.002 M, concentration(L-Aspartate) 0.0005 M, concentration(ATP) 0.0001 to 0.0005 M, concentration(AMP) 0.0005 to 0.002 M
  - L-Citrulline + ATP + L-Aspartate => N(omega)-(L-Arginino)succinate + AMP + Diphosphate; tissue liver; rate law Competitive product inhibition; pH 7.5, 25 °C; concentration(L-Aspartate) 0.005 M, concentration(L-Citrulline) 0.005 M, Km(ATP) 0.0001 M, Ki(AMP) 0.0008 M, concentration(AMP) 0.0005 to 0.002 M, concentration(ATP) 0.0001 to 0.0005 M

Reaction: ATP + L-Aspartate + L-Citrulline <-> Diphosphate + AMP + N(omega)-(L-Arginino)succinate (SABIO-RK)